A mathematical model

Component V
  values: V = 1 millivolt
  d(V)/dtime = (-(i_Na + i_K + i_Ca + i_KCa + i_L + i_synE + i_synI)) / C
Component i_Na
  i_Na = g_Na * m^3 * h * 1 / 1000 * (V - E_Na)
Component i_Na_m_gate
  values: m = 1
  d(m)/dtime = ((1 + exp((-(V + 43.8)) / 6))^(-1) - m) / (0.252 / cosh((V + 43.8) / 14))
Component i_Na_h_gate
  values: h = 1
  d(h)/dtime = ((1 + exp((V + 67.5) / 10.8))^(-1) - h) / (8.456 / cosh((V + 67.5) / 12.8))
Component i_K
  i_K = g_K * m^4 * 1 / 1000 * (V - E_K)
Component i_K_m_gate
  values: m = 1
  d(m)/dtime = a - (a + b) * m
  a = 0.001 * (V + 44) / (1 - exp((-(V + 44)) / 5))
  b = 0.17 * exp((-(V + 49)) / 40)
Component i_Ca
  i_Ca = g_Ca * m * h * 1 / 1000 * (V - E_Ca)
Component i_Ca_m_gate
  values: m = 1
  d(m)/dtime = ((1 + exp((-(V + 27.4)) / 5.7))^(-1) - m) / 0.5
Component i_Ca_h_gate
  values: h = 1
  d(h)/dtime = ((1 + exp((V + 52.4) / 5.2))^(-1) - h) / 18
Component i_KCa
  i_KCa = g_KCa * m^2 * 1 / 1000 * (V - E_K)
Component i_KCa_m_gate
  values: m = 1, kappa = 6
  d(m)/dtime = (125000000 * Ca^2 - (125000000 * Ca^2 + 2.5) * m) / (1000 * kappa)
Component i_L
  i_L = g_L * 1 / 1000 * (V - E_L)
Component i_synE
  i_synE = g_synE * 1 / 1000 * (V - E_synE)
Component i_synI
  i_synI = g_synI * 1 / 1000 * (V - E_synI)
Component Ca
  values: Ca = 5e-05 millimolar
  d(Ca)/dtime = (-2.072e-05) * (Ca + 0.001) / (Ca + 0.031) * i_Ca + (5e-05 - Ca) / 500
Component s_i
  values: s_i = 1, tau_I = 15 millisecond
  d(s_i)/dtime = (-s_i) / tau_I
Component model_parameters
  values: C = 36000 nanoF, E_Na = 55 millivolt, E_K = -94 millivolt, E_L = 1 millivolt, E_synE = -10 millivolt, E_synI = -75 millivolt, g_K = 250 nanoS, g_Na = 400 nanoS, g_Ca = 0.05 nanoS, g_KCa = 6 nanoS, g_L = 6 nanoS, g_synE = 0.1 nanoS
  E_Ca = 13.27 * log10(4 / Ca)
  g_synI = 0.04 * S2 + 0.01 * S3

This is Spatial and functional architecture of the mammalian brain stem respiratory network: a hierarchy of three oscillatory mechanisms (CellML model, repository biosimulations/biosimulations-physiome).

Publication: PMID 17913982

This CellML model represents a postinspiratory (post-I) neuron. It forms part of the brain stem respiratory network computational model described by Smith et al. 2007, and modified by Dr Carlo Laing.
Abstract: Mammalian central pattern generators (CPGs) producing rhythmic movements exhibit extremely robust and flexible behavior. Network architectures that enable these features are not well understood. Here we studied organization of the brain stem respiratory CPG. By sequential rostral to caudal transections through the pontine-medullary respiratory network within an in situ perfused rat brain stem-spinal cord preparation, we showed that network dynamics reorganized and new rhythmogenic mechanisms emerged. The normal three-phase respiratory rhythm transformed to a two-phase and then to a one-phase rhythm as the network was reduced. Expression of the three-phase rhythm required the presence of the pons, generation of the two-phase rhythm depended on the integrity of Botzinger and pre-Botzinger complexes and interactions between them, and the one-phase rhythm was generated within the pre-Botzinger complex. Transformation from the three-phase to a two-phase pattern also occurred in intact preparations when chloride-mediated synaptic inhibition was reduced. In contrast to the three-phase and two-phase rhythms, the one-phase rhythm was abolished by blockade of persistent sodium current (I(NaP)). A model of the respiratory network was developed to reproduce and explain these observations. The model incorporated interacting populations of respiratory neurons within spatially organized brain stem compartments. Our simulations reproduced the respiratory patterns recorded from intact and sequentially reduced preparations. Our results suggest that the three-phase and two-phase rhythms involve inhibitory network interactions, whereas the one-phase rhythm depends on I(NaP). We conclude that the respiratory network has rhythmogenic capabilities at multiple levels of network organization, allowing expression of motor patterns specific for various physiological and pathophysiological respiratory behaviors.
The original paper reference is cited below:
Spatial and functional architecture of the mammalian brain stem respiratory network: a hierarchy of three oscillatory mechanisms, Smith JC, Abdala AP, Koizumi H, Rybak IA, Paton JF, 2007, Journal of Neurophysiology, 98, 3370-3387. PubMed ID: 17913982.